Prostaglandin D2 receptor (PTGDR, UniProt Q13258)

Organism: Homo sapiens

Function
Receptor for prostaglandin D2 (PGD2). The activity of this receptor is mainly mediated by G(s) proteins that stimulate adenylate cyclase, resulting in an elevation of intracellular cAMP. A mobilization of calcium is also observed, but without formation of inositol 1,4,5-trisphosphate

Transport
Prostaglandin D2: Extracellular Space => Cytosol; transporter in Cell Membrane

Reactions it takes part in
Guanine nucleotide-binding protein alpha + Guanine nucleotide-binding protein gamma-beta + Prostaglandin D2 receptor + Guanosine triphosphate => Guanine nucleotide-binding protein gamma-beta + Guanine nucleotide-binding protein alpha + Prostaglandin D2 receptor + Guanosine diphosphate
Prostaglandin D2 => Prostaglandin D2 receptor